SPDYE21 (Homo sapiens): relations recorded in Comparative Toxicogenomics Database
Gene-to-gene relations here were derived automatically, often by joining two papers through a shared chemical. They need not mean that one gene acts on the other.

SPDYE21 has its expression controlled by INS [PMID 28628672].
SPDYE21 is affected by 3-isobutyl-1-methyl-7H-xanthine [PMID 28628672]; aristolochic acid A [PMID 33212167]; bisphenol F [PMID 28628672]; butanal [PMID 26079696]; dexamethasone [PMID 28628672]; indometacin [PMID 28628672].